Regulon: PhnF regulon
Species: Klebsiella pneumoniae subsp. pneumoniae MGH 78578
Database: RegPrecise 3
Biological process: Phosphonate utilization
Regulator family: GntR/Others
Regulator locus tag: KPN_04500
Regulog: PhnF - Enterobacteriales
Regulator type: Transcription factor
Regulation mode: repressor
Size: 10 genes in 1 operons
Method: comparative genomics reconstruction; positions are relative to the first gene's start codon

Regulated operons:
- phnF-phnG-phnH-phnI-phnJ-phnK-phnL-phnM-phnN-phnP. Site: CTGTCCAGACAT at 12 (score 4.5). Genes: phnF (KPN_04500): Transcriptional regulator for phosphonate utilization, GntR family; phnG (KPN_04499): Methylphosphonate degradation complex, carbon-phosphorus lyase subunit PhnG; phnH (KPN_04498): Methylphosphonate degradation complex, carbon-phosphorus lyase subunit PhnH; phnI (KPN_04497): Methylphosphonate degradation complex, carbon-phosphorus lyase subunit PhnI; phnJ (KPN_04496): Methylphosphonate degradation complex, carbon-phosphorus lyase subunit PhnJ; phnK (KPN_04495): Methylphosphonate degradation complex, carbon-phosphorus lyase subunit PhnK; phnL (KPN_04494): Methylphosphonate degradation complex, carbon-phosphorus lyase subunit PhnL; phnM (KPN_04493): Alpha-D-ribose-1-methylphosphonate-5-triphosphate hydrolase; phnN (KPN_04492): Ribose 1,5-bisphosphokinase activity (phosphoribosyl diphosphate forming); phnP (KPN_04491): Phosphoribosyl 1,2-cyclic phosphodiesterase (EC 3.1.4.-).
